Type: complex
Organism: Homo sapiens

Targets:
- [this complex] destabilizes PAWR by polyubiquitination. PMID 24992930
- [this complex] destabilizes SNAI1 by polyubiquitination. PMID 25460509
- [this complex] destabilizes SNAI2 by polyubiquitination. PMID 25460509
- [this complex] destabilizes TWIST1 by polyubiquitination. PMID 25460509
- [this complex] destabilizes ZEB1 by polyubiquitination. PMID 25460509
- [this complex] destabilizes ZEB2 by polyubiquitination. PMID 25460509

Regulator: Skp1-Pam E3
Identifier: SIGNOR-C537
Members: MYCBP2, SKP1